MMP14
Organism: Homo sapiens
Protein name: Matrix metalloproteinase-14

Receptors in cell-cell communication lists:
1. CD44 (CD44 antigen): listed by Cellinker (via LIANA), NicheNet v2
2. DDR1 (Epithelial discoidin domain-containing receptor 1): listed by Cellinker (via LIANA), NicheNet v2
3. ADAM9 (Disintegrin and metalloproteinase domain-containing protein 9): listed by NicheNet v2
4. F12 (Coagulation factor XII): listed by NicheNet v2
5. FLT1 (Vascular endothelial growth factor receptor 1): listed by ConnectomeDB2025; PMID 26284550, 27327585
6. MMP13 (Collagenase 3): listed by NicheNet v2
7. MMP2 (72 kDa type IV collagenase): listed by NicheNet v2
8. SDC1 (Syndecan-1): listed by NicheNet v2